Cephradine
Homo sapiens, Comparative Toxicogenomics Database, MeSH D002515

Interactions in context:
- [Zinc results in decreased activity of SLC15A1 protein] which results in decreased uptake of Cephradine (PMID 14567632)
